Organism: Homo sapiens

Regulation collected from pathway and interaction resources:
1. NFYA+NFYB+NFYC complex activates [this gene product] [SPIKE; PMID 15647281]
2. ARX (Homeobox protein ARX) represses transcription of [this gene product] [ExTRI, GOA, TRRUST, DoRothEA confidence D; PMID 22194193, 23771350]
3. FOXP3 (Forkhead box protein P3) regulates transcription of [this gene product] [HTRIdb; PMID 20554955]
4. ZNF263 (Zinc finger protein 263) regulates transcription of [this gene product] [ENCODE-proximal, HOCOMOCO, PAZAR, DoRothEA confidence C; PMID 19887448]
5. hsa-miR-189;hsa-miR-24-1* targets the mRNA of [this gene product] [miRTarBase; PMID 36917325]

Intercellular roles and location: intracellular

Target: SHOX2
Identifier: O60902
Protein name: Short stature homeobox protein 2